Transport reactions in Thermotoga sp. RQ7
Subsystem of Gautam2020-Metabolic network of Thermotoga sp. Strain RQ7 (BioModels BIOMD0000001092), a genome-scale metabolic model of Thermotoga sp. RQ7. It holds 97 reactions and 96 genes.
The model assigns no subsystems; reactions are grouped by the KEGG pathway of their KEGG reaction, so a group may be only a fragment of its pathway.

1. L-cysteine uptake via ABC system, EC 3.6.3.21
   ATP [cytosol] + H2O [cytosol] + L-Cysteine [extracellular space] => L-Cysteine [cytosol] + ADP [cytosol] + H [cytosol] + Phosphate [cytosol]

2. L-alanine transport via ABC system
   ATP [cytosol] + H2O [cytosol] + L-Alanine [extracellular space] => ADP [cytosol] + L-Alanine [cytosol] + H [cytosol] + Phosphate [cytosol]
   Genes: TRQ7_RS08500 and TRQ7_RS08505 and TRQ7_RS08495 and TRQ7_RS08490 and TRQ7_RS08510

3. L-serine reversible transport via proton symport
   ATP [cytosol] + H2O [cytosol] + L-Serine [extracellular space] => H [cytosol] + L-Serine [cytosol] + ADP [cytosol] + Phosphate [cytosol]

4. L-glutamine transport via proton symport, reversible
   L-Glutamine [extracellular space] + H [extracellular space] <=> L-Glutamine [cytosol] + H [cytosol]

5. L-glutamate transport via proton symport, reversible
   L-Glutamate [extracellular space] + H [extracellular space] <=> L-Glutamate [cytosol] + H [cytosol]

6. L-tryptophan reversible transport via proton symport
   H [extracellular space] + L-Tryptophan [extracellular space] <=> L-Tryptophan [cytosol] + H [cytosol]

7. L-glycine  transport
   Glycine [extracellular space] + Sodium [extracellular space] => Glycine [cytosol] + Sodium [cytosol]

8. L-phenylalanine reversible transport via proton symport
   H [extracellular space] + L-Phenylalanine [extracellular space] <=> H [cytosol] + L-Phenylalanine [cytosol]

9. L-arginine transport via ABC system, EC 3.6.3.21
   ATP [cytosol] + H2O [cytosol] + L-Arginine [extracellular space] => ADP [cytosol] + L-Arginine [cytosol] + H [cytosol] + Phosphate [cytosol]
   Genes: TRQ7_RS01785

10. L-threonine transport via ABC system
   ATP [cytosol] + H2O [cytosol] + L-Threonine [extracellular space] => ADP [cytosol] + H [cytosol] + Phosphate [cytosol] + L-Threonine [cytosol]
   Genes: TRQ7_RS08500 and TRQ7_RS08505 and TRQ7_RS08495 and TRQ7_RS08490 and TRQ7_RS08510

11. L-tyrosine reversible transport via proton symport
   H [extracellular space] + L-Tyrosine [extracellular space] <=> H [cytosol] + L-Tyrosine [cytosol]

12. L-valine transport via ABC system
   ATP [cytosol] + H2O [cytosol] + L-Valine [extracellular space] => ADP [cytosol] + H [cytosol] + Phosphate [cytosol] + L-Valine [cytosol]
   Genes: TRQ7_RS08500 and TRQ7_RS08505 and TRQ7_RS08495 and TRQ7_RS08490 and TRQ7_RS08510

13. L-leucine transport via ABC system
   ATP [cytosol] + H2O [cytosol] + L-Leucine [extracellular space] => ADP [cytosol] + H [cytosol] + L-Leucine [cytosol] + Phosphate [cytosol]
   Genes: TRQ7_RS08500 and TRQ7_RS08510

14. L-proline transport via ABC system
   ATP [cytosol] + H2O [cytosol] + L-Proline [extracellular space] => ADP [cytosol] + H [cytosol] + Phosphate [cytosol] + L-Proline [cytosol]

15. L-histidine transport via ABC system, EC 3.6.3.21
   ATP [cytosol] + H2O [cytosol] + L-Histidine [extracellular space] => ADP [cytosol] + H [cytosol] + L-Histidine [cytosol] + Phosphate [cytosol]
   Genes: TRQ7_RS01785 or TRQ7_RS01795

16. L-lysine transport via ABC system, EC 3.6.3.21
   ATP [cytosol] + H2O [cytosol] + L-Lysine [extracellular space] => ADP [cytosol] + H [cytosol] + L-Lysine [cytosol] + Phosphate [cytosol]
   Genes: TRQ7_RS01785

17. L-methionine transport via ABC system
   ATP [cytosol] + H2O [cytosol] + L-Methionine [extracellular space] => ADP [cytosol] + H [cytosol] + L-Methionine [cytosol] + Phosphate [cytosol]

18. L-isoleucine transport via ABC system
   ATP [cytosol] + H2O [cytosol] + L-Isoleucine [extracellular space] => ADP [cytosol] + H [cytosol] + L-Isoleucine [cytosol] + Phosphate [cytosol]
   Genes: TRQ7_RS08500 and TRQ7_RS08505 and TRQ7_RS08495 and TRQ7_RS08490 and TRQ7_RS08510

19. H2s transport (diffusion)
   Hydrogen sulfide [cytosol] <=> Hydrogen sulfide [extracellular space]
   Genes: none (spontaneous)

20. Uracil transport via facilated diffusion
   Uracil [extracellular space] <=> Uracil [cytosol]
   Genes: TRQ7_RS00545

21. L lactate reversible transport via proton symport
   H [extracellular space] + L-Lactate [extracellular space] <=> H [cytosol] + L_Lactate [cytosol]

22. Potassium transport via uniport (facilitated diffusion)
   Potassium [extracellular space] => Potassium [cytosol]
   Genes: TRQ7_RS08725 and TRQ7_RS08720

23. Iron (III) transport via ABC system, EC 3.6.3.30
   ATP [cytosol] + H2O [cytosol] + Iron (Fe3+) [extracellular space] => ADP [cytosol] + Iron (Fe3+) [cytosol] + H [cytosol] + Phosphate [cytosol]
   Genes: (TRQ7_RS04510 and TRQ7_RS04510 and TRQ7_RS04505) or (TRQ7_RS03920 and TRQ7_RS03930 and TRQ7_RS03925)

24. Magnesium transport in/out via permease (no H+)
   Magnesium [cytosol] <=> Magnesium [extracellular space]
   Genes: TRQ7_RS01970 or TRQ7_RS08400

25. Chloride (Cl-1) transport via diffusion (extracellular to cytoplasma)
   Chloride [extracellular space] <=> Chloride [cytosol]

26. Calcium / sodium antiporter (1:1)
   Calcium [extracellular space] + Sodium [cytosol] <=> Sodium [extracellular space] + Calcium [cytosol]
   Genes: TRQ7_RS01030

27. Inorganic diphosphatase (sodium translocation)
   H2O [cytosol] + Sodium [cytosol] + Diphosphate [cytosol] => H [cytosol] + 2 Phosphate [cytosol] + Sodium [extracellular space]
   Genes: TRQ7_RS04030

28. Sodium transport (uniport)
   Sodium [extracellular space] => Sodium [cytosol]
   Genes: TRQ7_RS01030

29. Copper (Cu+2) ABC transporter, EC 3.6.3.4
   ATP [cytosol] + Copper [extracellular space] + H2O [cytosol] => ADP [cytosol] + H [cytosol] + Phosphate [cytosol] + Copper [cytosol]
   Genes: TRQ7_RS03205

30. Manganese transport via ABC system, EC 3.6.3.35
   ATP [cytosol] + H2O [cytosol] + Manganese [extracellular space] => ADP [cytosol] + H [cytosol] + Manganese [cytosol] + Phosphate [cytosol]

31. Molybdate transport via ABC system, EC 3.6.3.29
   ATP [cytosol] + H2O [cytosol] + Molybdate [extracellular space] => ADP [cytosol] + H [cytosol] + Molybdate [cytosol] + Phosphate [cytosol]

32. Zinc transport via ABC system, EC 3.6.3.5
   ATP [cytosol] + H2O [cytosol] + Zinc [extracellular space] => ADP [cytosol] + H [cytosol] + Phosphate [cytosol] + Zinc [cytosol]
   Genes: TRQ7_RS04285 and TRQ7_RS04280 and TRQ7_RS04290

33. Cobalt transport in via permease (no H+)
   Cobalt [extracellular space] => Cobalt [cytosol]
   Genes: TRQ7_RS01970

34. Ammonia reversible transport
   Ammonium [extracellular space] <=> Ammonium [cytosol]
   Genes: TRQ7_RS02790

35. Sulfate transport via diffusion (extracellular to periplasm)
   Sulfate [extracellular space] <=> Sulfate [cytosol]

36. H2O transport via diffusion
   H2O [extracellular space] <=> H2O [cytosol]

37. D Glucose ABC transport c; (Multiple sugar ABC transporter, membrane-spanning permease protein MsmF, ), EC 3.6.3.17
   H2O [cytosol] + ATP [cytosol] + D_Glucose [extracellular space] => H [cytosol] + ADP [cytosol] + Phosphate [cytosol] + D_Glucose [cytosol]
   Genes: TRQ7_RS05165 and TRQ7_RS05170 and TRQ7_RS05160

38. Spermidine transport via ABC system, EC 3.6.3.31
   ATP [cytosol] + H2O [cytosol] + Spermidine [extracellular space] => ADP [cytosol] + H [cytosol] + Phosphate [cytosol] + Spermidine [cytosol]
   Genes: TRQ7_RS07440 and TRQ7_RS07455 and TRQ7_RS07445 and TRQ7_RS07450

39. Putrescine transport via ABC system, EC 3.6.3.31
   ATP [cytosol] + H2O [cytosol] + Putrescine [extracellular space] => ADP [cytosol] + H [cytosol] + Phosphate [cytosol] + Putrescine [cytosol]
   Genes: TRQ7_RS07440 and TRQ7_RS07455 and TRQ7_RS07445 and TRQ7_RS07450

40. Quinon:iron(III) oxidoreductase
   2 Iron (Fe3+) [extracellular space] + Ubiquinol [cytosol] => 2 Fe2+ [extracellular space] + 2 H [extracellular space] + Ubiquinone [cytosol]

41. Iron (II) transport via ABC system
   ATP [cytosol] + H2O [cytosol] + Fe2+ [extracellular space] => ADP [cytosol] + Fe2+ [cytosol] + H [cytosol] + Phosphate [cytosol]
   Genes: (TRQ7_RS04510 and TRQ7_RS04510 and TRQ7_RS04505) or (TRQ7_RS03920 and TRQ7_RS03930 and TRQ7_RS03925)

42. Acetate reversible transport via proton symport
   Acetate [extracellular space] + H [extracellular space] <=> Acetate [cytosol] + H [cytosol]

43. F0F1 ATPase c (ATP Synthase), ATP synthase (four protons for one ATP), EC 3.6.3.14
   ADP [cytosol] + Phosphate [cytosol] + 4 H [extracellular space] => 3 H [cytosol] + H2O [cytosol] + ATP [cytosol]
   Genes: (TRQ7_RS05565 and TRQ7_RS05570 and TRQ7_RS05580 and TRQ7_RS05575 and TRQ7_RS05560) or (TRQ7_RS05915 and TRQ7_RS05920 and TRQ7_RS05925 and TRQ7_RS05930 and TRQ7_RS05935 and TRQ7_RS05940 and TRQ7_RS05945 and TRQ7_RS05950)

44. NADH dehydrogenase
   3 H [cytosol] + NADH; Nicotinamide adenine dinucleotide - reduced [cytosol] + Ubiquinone [cytosol] => NAD [cytosol] + 2 H [extracellular space] + Ubiquinol [cytosol]
   Genes: TRQ7_RS03040 or TRQ7_RS03695 or TRQ7_RS04835 or TRQ7_RS03700 or TRQ7_RS04825 or TRQ7_RS03830 or TRQ7_RS08130 or TRQ7_RS08135 or TRQ7_RS08140 or TRQ7_RS08145 or TRQ7_RS08150

45. H+-exporting ATPase, EC 3.6.3.6
   ATP [cytosol] + H [cytosol] + H2O [cytosol] => ADP [cytosol] + Phosphate [cytosol] + 2 H [extracellular space]
   Genes: TRQ7_RS05565 and TRQ7_RS05570 and TRQ7_RS05580 and TRQ7_RS05575 and TRQ7_RS05560 and TRQ7_RS05555 and TRQ7_RS05940

46. ATP synthase (10 protons for three ATP)
   3 ADP [cytosol] + 3 Phosphate [cytosol] + 10 H [extracellular space] => 3 ATP [cytosol] + 7 H [cytosol] + 3 H2O [cytosol]
   Genes: TRQ7_RS05565 and TRQ7_RS05570 and TRQ7_RS05580 and TRQ7_RS05575 and TRQ7_RS05560

47. CO2 transporter via diffusion
   CO2 [extracellular space] <=> CO2 [cytosol]
   Genes: none (spontaneous)

48. Hydrogen transport
   H2 exchange [cytosol] <=> H2 exchange [extracellular space]

49. Phosphate transport via ABC system, EC 3.6.3.27
   ATP [cytosol] + H2O [cytosol] + Phosphate [extracellular space] => ADP [cytosol] + H [cytosol] + 2 Phosphate [cytosol]
   Genes: TRQ7_RS07905 and TRQ7_RS07900 and TRQ7_RS07910 and TRQ7_RS07915

50. Phosphate reversible transport via symport
   H [extracellular space] + Phosphate [extracellular space] <=> H [cytosol] + Phosphate [cytosol]
   Genes: TRQ7_RS03530 or TRQ7_RS00050

51. L-arabinose transport via ABC system, EC 3.6.3.17
   ATP [cytosol] + H2O [cytosol] + L-Arabinose [extracellular space] => ADP [cytosol] + L-Arabinose [cytosol] + H [cytosol] + Phosphate [cytosol]

52. Oligo-cellulose (6) transport via ABC system
   ATP [cytosol] + H2O [cytosol] + Cellulose (n=6 repeating units) [extracellular space] => ADP [cytosol] + H [cytosol] + Phosphate [cytosol] + Cellulose (n=6 repeating units) [cytosol]
   Genes: TRQ7_RS08110 and TRQ7_RS08100 and TRQ7_RS08095 and TRQ7_RS08105 and TRQ7_RS08115

53. Oligo-cellulose transport via ABC system
   ATP [cytosol] + H2O [cytosol] + Cellulose (n=4 repeating units) [extracellular space] => ADP [cytosol] + H [cytosol] + Phosphate [cytosol] + Cellulose (n=4 repeating units) [cytosol]
   Genes: TRQ7_RS08110 and TRQ7_RS08100 and TRQ7_RS08095 and TRQ7_RS08105 and TRQ7_RS08115

54. Cellobiose transport via ATP transporter
   ATP [cytosol] + Cellobiose [extracellular space] + H2O [cytosol] => ADP [cytosol] + Cellobiose [cytosol] + H [cytosol] + Phosphate [cytosol]
   Genes: (TRQ7_RS04730 and TRQ7_RS04735 and TRQ7_RS04740 and TRQ7_RS04745 and TRQ7_RS04750) or (TRQ7_RS08110 and TRQ7_RS08100 and TRQ7_RS08095 and TRQ7_RS08105 and TRQ7_RS08115)

55. Cytosine transport in via proton symport
   Cytosine [extracellular space] + H [extracellular space] => Cytosine [cytosol] + H [cytosol]

56. Fructose transport via ATP transporter
   ATP [cytosol] + H2O [cytosol] + D-Fructose [extracellular space] => ADP [cytosol] + D-Fructose [cytosol] + H [cytosol] + Phosphate [cytosol]

57. D-galactose transport via ABC system, EC 3.6.3.17
   ATP [cytosol] + H2O [cytosol] + D-Galactose [extracellular space] => ADP [cytosol] + D-Galactose [cytosol] + H [cytosol] + Phosphate [cytosol]
   Genes: TRQ7_RS05165 and TRQ7_RS05170 and TRQ7_RS05160

58. Galactomannan transport via ABC system
   ATP [cytosol] + H2O [cytosol] + galactomannan(n=4 repeat units mannose, alpha-1,4 man) [extracellular space] => ADP [cytosol] + H [cytosol] + Phosphate [cytosol] + galactomannan(n=4 repeat units mannose, alpha-1,4 man) [cytosol]

59. Galactomannan transport via ABC system
   ATP [cytosol] + H2O [cytosol] + galactomannan(n=6 repeat units mannose, alpha-1,4 man) [extracellular space] => ADP [cytosol] + H [cytosol] + Phosphate [cytosol] + galactomannan(n=6 repeat units mannose, alpha-1,4 man) [cytosol]

60. Glucomannan transport via ABC system
   ATP [cytosol] + H2O [cytosol] + glucomannan (n=4 repeat units, glc beta-1,4 man) [extracellular space] => ADP [cytosol] + H [cytosol] + Phosphate [cytosol] + glucomannan (n=4 repeat units, glc beta-1,4 man) [cytosol]

61. Glucomannan transport via ABC system
   ATP [cytosol] + H2O [cytosol] + glucomannan (n=6 repeat units, glc beta-1,4 man) [extracellular space] => ADP [cytosol] + H [cytosol] + Phosphate [cytosol] + glucomannan (n=6 repeat units, glc beta-1,4 man) [cytosol]

62. Glucan transport via ATP transporter
   ATP [cytosol] + H2O [cytosol] + beta-1,3/1,4-glucan (Barley, n=6, Glc beta1->3,4 Glc) [extracellular space] => ADP [cytosol] + H [cytosol] + Phosphate [cytosol] + beta-1,3/1,4-glucan (Barley, n=6, Glc beta1->3,4 Glc) [cytosol]
   Genes: TRQ7_RS01795

63. Glucan transport via ATP transporter
   ATP [cytosol] + H2O [cytosol] + beta-1,3/1,4-glucan (Barley, n=4, Glc beta1->3,4 Glc) [extracellular space] => ADP [cytosol] + H [cytosol] + Phosphate [cytosol] + beta-1,3/1,4-glucan (Barley, n=4, Glc beta1->3,4 Glc) [cytosol]

64. Sn-Glycerol 3-phosphate transport via ABC system, EC 3.6.3.20
   ATP [cytosol] + H2O [cytosol] + Glycerol 3-phosphate [extracellular space] => ADP [cytosol] + Glycerol 3-phosphate [cytosol] + H [cytosol] + Phosphate [cytosol]

65. Glycerol transport via channel
   Glycerol [extracellular space] => Glycerol [cytosol]
   Genes: TRQ7_RS06675

66. Bicarbonate transport via ABC
   ATP [cytosol] + H2O [cytosol] + Bicarbonate [extracellular space] => ADP [cytosol] + H [cytosol] + Bicarbonate [cytosol] + Phosphate [cytosol]
   Genes: TRQ7_RS03815 and TRQ7_RS03825 and TRQ7_RS03820

67. Lactose transport via ABC system (import)
   ATP [cytosol] + H2O [cytosol] + Lactose [extracellular space] => ADP [cytosol] + H [cytosol] + Lactose [cytosol] + Phosphate [cytosol]
   Genes: TRQ7_RS04540 and TRQ7_RS04530 and TRQ7_RS04545 and TRQ7_RS04550 and TRQ7_RS08235

68. Laminoribiose transport via ABC-transporter
   ATP [cytosol] + H2O [cytosol] + Laminaribiose [extracellular space] => ADP [cytosol] + H [cytosol] + Phosphate [cytosol] + Laminaribiose [cytosol]
   Genes: TRQ7_RS08465 and TRQ7_RS02275 and TRQ7_RS08105 and TRQ7_RS02280 and TRQ7_RS04550

69. Maltose transport via ABC system, EC 3.6.3.19
   ATP [cytosol] + H2O [cytosol] + Maltose [extracellular space] => ADP [cytosol] + H [cytosol] + Maltose [cytosol] + Phosphate [cytosol]
   Genes: (TRQ7_RS05165 and TRQ7_RS05170 and TRQ7_RS05160 and TRQ7_RS07835) or (TRQ7_RS08200 and TRQ7_RS02715 and TRQ7_RS07835)

70. Maltotriose transport via ABC system, EC 3.6.3
   ATP [cytosol] + H2O [cytosol] + Maltotriose [extracellular space] => ADP [cytosol] + H [cytosol] + Maltotriose [cytosol] + Phosphate [cytosol]
   Genes: (TRQ7_RS05165 and TRQ7_RS05170 and TRQ7_RS05160) or (TRQ7_RS08200 and TRQ7_RS02715)

71. Maltotetraose transport via ABC system, EC 3.6.3
   ATP [cytosol] + H2O [cytosol] + Maltotetraose [extracellular space] => ADP [cytosol] + H [cytosol] + Maltotetraose [cytosol] + Phosphate [cytosol]
   Genes: TRQ7_RS05165 and TRQ7_RS05170 and TRQ7_RS05160

72. Mannose transport via ABC transporter
   ATP [cytosol] + H2O [cytosol] + D-Mannose [extracellular space] => ADP [cytosol] + H [cytosol] + D-Mannose [cytosol] + Phosphate [cytosol]

73. Mannobiose transport via ABC transporter
   ATP [cytosol] + H2O [cytosol] + Mannobiose (beta-1,4) [extracellular space] => ADP [cytosol] + H [cytosol] + Phosphate [cytosol] + Mannobiose (beta-1,4) [cytosol]
   Genes: (TRQ7_RS08095 and TRQ7_RS08100 and TRQ7_RS08095 and TRQ7_RS08105 and TRQ7_RS08115) or (TRQ7_RS08110 and TRQ7_RS08100 and TRQ7_RS08095 and TRQ7_RS08105 and TRQ7_RS08115)

74. Mannotriose transport via ABC transporter
   ATP [cytosol] + H2O [cytosol] + mannotriose (beta-1,4) [extracellular space] => ADP [cytosol] + H [cytosol] + Phosphate [cytosol] + mannotriose (beta-1,4) [cytosol]
   Genes: TRQ7_RS08110 and TRQ7_RS08100 and TRQ7_RS08095 and TRQ7_RS08105 and TRQ7_RS08115

75. Mannotetraose transport via ABC transporter
   ATP [cytosol] + H2O [cytosol] + mannotetraose [extracellular space] => ADP [cytosol] + H [cytosol] + Phosphate [cytosol] + mannotetraose [cytosol]
   Genes: TRQ7_RS08110 and TRQ7_RS08100 and TRQ7_RS08095 and TRQ7_RS08105 and TRQ7_RS08115

76. Melibiose transport via ABC system (import)
   ATP [cytosol] + H2O [cytosol] + Melibiose [extracellular space] => ADP [cytosol] + H [cytosol] + Melibiose [cytosol] + Phosphate [cytosol]
   Genes: TRQ7_RS05165 and TRQ7_RS05170 and TRQ7_RS05160

77. Oxalate transport in via proton symport
   H [extracellular space] + Oxalate [extracellular space] => H [cytosol] + Oxalate [cytosol]

78. Raffinose transport via ABC system (import)
   ATP [cytosol] + H2O [cytosol] + Raffinose [extracellular space] => ADP [cytosol] + H [cytosol] + Phosphate [cytosol] + Raffinose [cytosol]
   Genes: TRQ7_RS05165 and TRQ7_RS05170 and TRQ7_RS05160

79. L-rhamnose transport (ATP-dependent)
   ATP [cytosol] + H2O [cytosol] + L-Rhamnose [extracellular space] => ADP [cytosol] + H [cytosol] + Phosphate [cytosol] + L-Rhamnose [cytosol]
   Genes: TRQ7_RS08835 and TRQ7_RS08845 and TRQ7_RS08840 and TRQ7_RS08855 and TRQ7_RS08850

80. Sucrose transport in via ABC transport
   ATP [cytosol] + H2O [cytosol] + Sucrose [extracellular space] => ADP [cytosol] + H [cytosol] + Phosphate [cytosol] + Sucrose [cytosol]

81. Trehalose transport via ABC system
   ATP [cytosol] + H2O [cytosol] + Trehalose [extracellular space] => ADP [cytosol] + H [cytosol] + Phosphate [cytosol] + Trehalose [cytosol]
   Genes: (TRQ7_RS05165 and TRQ7_RS05170 and TRQ7_RS05160) or (TRQ7_RS08200 and TRQ7_RS02715)

82. Xanthine transport in via proton symport
   H [extracellular space] + Xanthine [extracellular space] => H [cytosol] + Xanthine [cytosol]

83. Xylotriose ABC transport
   ATP [cytosol] + H2O [cytosol] + Xylotriose [extracellular space] => ADP [cytosol] + H [cytosol] + Phosphate [cytosol] + Xylotriose [cytosol]
   Genes: TRQ7_RS04535 and TRQ7_RS04540 and TRQ7_RS04545 and TRQ7_RS04550 and TRQ7_RS04530

84. D-xylose transport via ABC system
   ATP [cytosol] + H2O [cytosol] + D-Xylose [extracellular space] => ADP [cytosol] + H [cytosol] + Phosphate [cytosol] + D-Xylose [cytosol]
   Genes: TRQ7_RS04535 and TRQ7_RS04540 and TRQ7_RS04545 and TRQ7_RS04550 and TRQ7_RS04530

85. Oligo-xylan ABC transport
   ATP [cytosol] + H2O [cytosol] + Xylan (4 backbone units, 1 glcur side chain) [extracellular space] => ADP [cytosol] + H [cytosol] + Phosphate [cytosol] + Xylan (4 backbone units, 1 glcur side chain) [cytosol]
   Genes: TRQ7_RS04535 and TRQ7_RS02265 and TRQ7_RS04545 and TRQ7_RS04550 and TRQ7_RS04530

86. Xylobiose ABC transport
   ATP [cytosol] + H2O [cytosol] + Xylobiose [extracellular space] => ADP [cytosol] + H [cytosol] + Phosphate [cytosol] + Xylobiose [cytosol]
   Genes: TRQ7_RS04535 and TRQ7_RS04540 and TRQ7_RS04545 and TRQ7_RS04550 and TRQ7_RS04530

87. Xanthosine transport in via proton symport
   H [extracellular space] + Xanthosine [extracellular space] <=> H [cytosol] + Xanthosine [cytosol]

88. Sulfur diffusion
   Elemental sulfur [extracellular space] <=> Elemental sulfur [cytosol]
   Genes: none (spontaneous)

89. Thiosulfate transport, extracellular
   thiosulfate [extracellular space] <=> thiosulfate [cytosol]

90. D-ribose transport via ABC system, EC 3.6.3.17
   ATP [cytosol] + H2O [cytosol] + D-Ribose [extracellular space] => ADP [cytosol] + H [cytosol] + Phosphate [cytosol] + D-Ribose [cytosol]
   Genes: TRQ7_RS03355 or TRQ7_RS05215

91. Formate transport via diffusion
   Formate [extracellular space] => Formate [cytosol]

92. Formate transport in via proton symport
   Formate [extracellular space] + H [extracellular space] => Formate [cytosol] + H [cytosol]

93. Pyruvate transport in via proton symport
   H [extracellular space] + Pyruvate [extracellular space] => H [cytosol] + Pyruvate [cytosol]

94. Propionate transport, diffusion
   Propionate (n-C3:0) [extracellular space] => Propionate (n-C3:0) [cytosol]

95. Ethanol reversible transport via proton symport
   Ethanol [extracellular space] + H [extracellular space] => Ethanol [cytosol] + H [cytosol]

96. Methanol diffusion
   Methanol [extracellular space] <=> Methanol [cytosol]

97. D glutamate transport in via proton symport
   H [extracellular space] + D-Glutamate [extracellular space] => D-Glutamate [cytosol] + H [cytosol]